Organism: Bordetella avium (strain 197N)

Member: tRNA-cytidine(32) 2-sulfurtransferase, gene ttcA (BAV3226), UniProt Q2KU24, EC 2.8.1.-
  cytidine(32) in tRNA + S-sulfanyl-L-cysteinyl-[cysteine desulfurase] + AH2 + ATP => 2-thiocytidine(32) in tRNA + L-cysteinyl-[cysteine desulfurase] + A + AMP + diphosphate + H(+) [RHEA:57048]
  Cofactors: Mg(2+), [4Fe-4S] cluster
  Location: Cytoplasm
  Function: Catalyzes the ATP-dependent 2-thiolation of cytidine in position 32 of tRNA, to form 2-thiocytidine (s(2)C32). The sulfur atoms are provided by the cysteine/cysteine desulfurase (IscS) system.
  Evidence for the pathway: by sequence model

Pathway: tRNA modification in Bordetella avium (strain 197N).
